Organism: Bombyx mori (Silk moth)

Member: tRNA (guanine-N(7)-)-methyltransferase, UniProt Q1HPU2, EC 2.1.1.33
  guanosine(46) in tRNA + S-adenosyl-L-methionine = N(7)-methylguanosine(46) in tRNA + S-adenosyl-L-homocysteine [RHEA:42708]
  Location: Nucleus
  Function: Catalyzes the formation of N(7)-methylguanine at position 46 (m7G46) in tRNA.
  Evidence for the pathway: by sequence model

Pathway: N(7)-methylguanine-tRNA biosynthesis (trna modification) in Bombyx mori (Silk moth).
